PRDM2 (PR domain containing 2, with ZNF domain)
Signalling relations curated in SPIKE. Organism: Homo sapiens.

- Downstream: PRDM2 inhibits (-) H3 by methylation, acting on H3C7 [Allis 2007, PMID 18022353]
- Downstream: PRDM2 activates (+) the regulation of H3K9-met by H3K9-unmet by methylation, acting on H3K9-unmet [Shi 2007, PMID 17909537]